ATP6V0C (Homo sapiens): relations recorded in Comparative Toxicogenomics Database
Gene-to-gene relations here were derived automatically, often by joining two papers through a shared chemical. They need not mean that one gene acts on the other.

ATP6V0C has its state changed by AQP7 [PMID 11972053, 32406909]; AQP9 [PMID 11972053, 19341753, 32406909]; AS3MT [PMID 28537708, 32406909]; CTSL [PMID 23968587, 32406909]; GSTO1 [PMID 16930657, 32406909]; PNP [PMID 12928150, 19248796, 32406909]; SLCO1B1 [PMID 16479312, 32406909].
ATP6V0C is affected by (-)-epigallocatechin 3-gallate [PMID 22079256]; 17beta-estradiol [PMID 20823114]; 2,3,7,8-tetrachlorodibenzodioxine [PMID 23152189]; 5-azacytidine [PMID 20823114]; Arsenic [PMID 33736254]; Bisphenol B [PMID 34186270]; CD437 [PMID 12958071]; Lactic Acid [PMID 30851411]; Licochalcone B [PMID 33647349]; Vanadium [PMID 19000753]; aflatoxin B1 [PMID 27153756]; all-trans-retinoic acid [PMID 33167477]; aristolochic acid A [PMID 33212167]; arsenite(3-) [PMID 32406909]; bisphenol F [PMID 34186270]; bucladesine [PMID 20823114]; butan-1-ol [PMID 29432896]; carmustine [PMID 15980968]; doxorubicin [PMID 29803840]; hexadecanoic acid [PMID 33736254]; isotretinoin [PMID 20436886]; ivermectin [PMID 32959892]; medroxyprogesterone acetate [PMID 20823114]; ochratoxin A [PMID 29098329]; potassium chromate [PMID 22079256].
ATP6V0C is affected by rotenone [PMID 31648047]; urethane [PMID 28818685]; valproic acid [PMID 23179753, 25979313, 28001369].
ATP6V0C is in a complex with G3BP1.